# SLC38A1
Organism: Homo sapiens
Protein name: Sodium-coupled neutral amino acid symporter 1

Ligands in cell-cell communication lists:
1. L-Glutamine: listed by MEBOCOST; metabolite transporter; PMID 26724577
2. beta-Sitostenone: listed by MetaLinksDB; metabolite inhibition; score 931